SynGO synapse annotation of Doc2a
GO-CAM causal activity model. Organism: Rattus norvegicus.
Rationale: Fig.1: In vitro membrane fusion assays indicates that Doc2a accelerated fusion upon addition of 1 mM Ca2+ Fig.5: Doc2a knock-down specifically reduces the asynchronous phase of synaptic vesicle release. Experimental description: Fig.1: no info on species in paper, obtained from M. Verhage who previously published on rat cDNA Fig.5: M&M: mouse neurons were used

Annotated activities:
1. activity of Doc2a [PMID 22036572]
   part of: calcium-dependent activation of synaptic vesicle fusion (occurs in glutamatergic synapse (part of hippocampal formation)) [PMID 22036572]

Gene products: Doc2a